Regulated entity: CPEB1
Type: protein
Organism: Homo sapiens
Identifier: Q9BZB8
Protein name: Cytoplasmic polyadenylation element-binding protein 1

Curated causal relations that act on it:
1. CDK1 (Cyclin-dependent kinase 1) up-regulates the activity of CPEB1 by phosphorylation.
  Evidence (PMID 21145160; Homo sapiens): Combined, our results suggest that XGef is involved in XRINGO and CDK1 mediated activation of CPEB and that an XGef, XRINGO, ERK2, and CPEB complex forms in ovo to facilitate this process. Notably, specific inhibition of XRINGO and CDK1 activity in CPEB phosphorylation-competent extracts completely blocks phosphorylation of CPEB, which suggests that XRINGO and CDK1 directly phosphorylates CPEB.